Pathway figure: Schematic summary of the molecular mechanisms of SNORA58 facilitating radioresistance and anisomycin as a radiosensitizer in ESCC
Paper: SNORA58 Facilitates Radioresistance via Suppressing JNK1‐Mediated Ferroptosis in Esophageal Squamous Cell Carcinoma. Yinli Zheng, et al. Adv Sci (Weinh). 2025 Oct;12(40). PMC12561220, F7

Caption: The schematic summary of the molecular mechanisms of SNORA58 facilitating radioresistance and anisomycin as a radiosensitizer in ESCC. In ESCC patients, SNORA58 exhibits heterogeneous expression patterns. Its aberrant overexpression stabilizes CTCF by inhibiting ubiquitin‐mediated degradation, leading to the attenuation of JNK1‐mediated ferroptosis induced by radiotherapy through disruption of intracellular iron homeostasis, and ultimately contributes to radioresistance. Administration of the JNK signaling pathway activator could effectively overcome SNORA58‐induced resistance
